# L-galactonate dehydratase
EC 4.2.1.146
Class: Lyases > Carbon-oxygen lyases > Hydro-lyases
Systematic name: L-galactonate hydro-lyase (2-dehydro-3-deoxy-L-galactonate-forming)
Also called: LGD1

Reaction:
L-galactonate = 2-dehydro-3-deoxy-L-galactonate + H2O

Reactions in KEGG:
L-Galactonate <=> 2-Dehydro-3-deoxy-L-galactonate + H2O (R10532)

Substrates:
L-galactonate

Products:
2-dehydro-3-deoxy-L-galactonate; H2O

Pathways:
Pentose and glucuronate interconversions (map00040)
Metabolic pathways (map01100)

Comment:
The enzyme takes part in a D-galacturonate degradation pathway in the fungi Trichoderma reesei (Hypocrea jecorina) and Aspergillus niger.

Orthologs:
L-galactonate dehydratase (GAAB, LGD1, K18102)

History:
EC 4.2.1.146 created 2013

References:
Kuorelahti S et al. L-galactonate dehydratase is part of the fungal path for D-galacturonic acid catabolism. Mol Microbiol 61:1060-8 (2006) PMID:16879654
Martens-Uzunova ES and Schaap PJ. An evolutionary conserved d-galacturonic acid metabolic pathway operates across filamentous fungi capable of pectin degradation. Fungal Genet Biol 45:1449-57 (2008) PMID:18768163
